Zinc Transporter ZIP14 Functions in Hepatic Zinc, Iron and Glucose Homeostasis during the Innate Immune Response (Endotoxemia)
Zinc Transporter ZIP14 Functions in Hepatic Zinc, Iron and Glucose Homeostasis during the Innate Immune Response (Endotoxemia). Tolunay Beker Aydemir, et al. PLoS One. 2012;7(10):e48679. PMC3480510, F8

The influence of the Zip14 null deletion on reduced liver zinc and increased iron uptake is shown. Up-regulation of Zip14 by LPS via toll like receptor 4 (TLR4) in liver and activation of the NFKB pathway leading to increased IL6, for an autocrine response, and from macrophage-produced IL-6. The suppression of IR activation by IL-6 and cAMP-induced SOCSs is also shown. The apparent reduction in glucagon production in pancreatic α cells and the effect on cellular cAMP in the Zip14 KO mice are proposed. We hypothesize that these signaling events produce hypoglycemia by a reduction in gluconeogenesis.
